The maltose system is responsible for the uptake and efficient catabolism of alpha (1->4)-linked glucose polymers (maltodextrins) up to 7 to 8 glucose units.
Maltose-maltodextrin utilization has been studied mainly in gram-negative enteric bacteria (ref.1).

************Variant Codes:**********************

1.0 – full set of Maltose/Maltodextrin Utilization genes- most common gram-negative setup with genes malP and malQ encoding essential enzymes(MalE,MalF,MalG,MsmK,MalP,MalQ);

2.0 - Gram-positive set of Maltose/Maltodextrin Utilization genes(MalE,MalF,MalG,MsmK);

x - in the position after dot stands for incomplete pathway (some genes missed).

Literature:
The maltodextrin system of Escherichia coli: metabolism and transport. Dippel R Journal of bacteriology 2005 Dec, PMID 16321936
Two domains of MalT, the activator of the Escherichia coli maltose regulon, bear determinants essential for anti-activation by MalK. Richet E Journal of molecular biology 2005 Mar 18, PMID 15733913

These are the curators' notes on the SEED subsystem Maltose and Maltodextrin Utilization.